NT5C (Homo sapiens): relations recorded in PathBank
These relations were computed from reaction records, so a cited paper may support only one of the underlying steps.

NT5C catalyses a step that follows the step catalysed by ACSL1; AK1; GNE; GUK1 [PMID 10899995]; NME6; PC; PFKL; PKLR; SLC27A2.
NT5C catalyses a step that precedes the step catalysed by ADCY1; ADCY10; ADCY2; GNAS; NME6; PC; UAP1; UGP2.